Reaction: H2 (MNXM1108018) + a menaquinone (MNXM732747) = a menaquinol (MNXM736185)
Not balanced or not checked.
Compounds:
- H2 (MNXM1108018; chebi:18276), H2, charge 0, SMILES [H][H]
- a menaquinone (MNXM732747; metacycM:Menaquinones), C16H15O2*, charge 0, SMILES [*]C/C(C)=C/CC1=C(C)C(=O)C2=CC=CC=C2C1=O
- a menaquinol (MNXM736185; metacycM:Menaquinols), C16H17O2*, charge 0, SMILES [*]C/C(C)=C/CC1=C(C)C(O)=C2C=CC=CC2=C1O

The same reaction in each source database:
- MetaCyc: H2 + a menaquinone = a menaquinol
- ModelSEED: H2 + Menaquinones = Menaquinols

Names: quinone-reactive Ni/Fe-hydrogenase; 1.12.5.1-RXN.c; bound hydrogenase; hydrogen-ubiquinone oxidoreductase; hydrogen:menaquinone oxidoreductase; hydrogen:quinone oxidoreductase
EC numbers: 1.12.5.1 (hydrogen:quinone oxidoreductase)
Source identifiers: MetaCyc 1.12.5.1-RXN, ModelSEED rxn17049
MetaNetX MNXR143735
